LDB7 Scer
Organism: Saccharomyces cerevisiae S288C
Type: Gene Ontology causal activity model
Gene products: LDB7

Activities:
1. activity of LDB7 [GO_REF:0000015]